KRINKE_SA-TREATMENT_UP
Arabidopsis thaliana, PlantGSEA

Most induced genes after SA treatment, ranked by decreasing degree of induction (Table 1 PubmedID:17496105)

Collection: Literature

Genes (25):
- ECS1 (ECS1)
- NIMIN1 (NIM1-interacting 1)
- GSTF8 (glutathione S-transferase phi 8)
- UGT74F2 (UDP-glucosyltransferase 74F2)
- GRXS13 (Glutaredoxin family protein)
- WRKY38 (WRKY DNA-binding protein 38)
- SARA1A (secretion-associated RAS super family 1)
- TIR (toll/interleukin-1 receptor-like protein)
- AT5G03350 (Legume lectin family protein)
- WRKY66 (WRKY DNA-binding protein 66)
- ARFA1D (Ras-related small GTP-binding family protein)
- PGDH (D-3-phosphoglycerate dehydrogenase)
- WRKY54 (WRKY DNA-binding protein 54)
- NIMIN-2 (NIM1-interacting 2)
- UGT76B1 (UDP-Glycosyltransferase superfamily protein)
- LHT7 (LYS/HIS transporter 7)
- AT1G49750 (Leucine-rich repeat (LRR) family protein)
- AT2G44370 (Cysteine/Histidine-rich C1 domain family protein)
- AT1G19960 (transcription factor)
- DMR6 (2-oxoglutarate (2OG) and Fe(II)-dependent oxygenase superfamily protein)
- SVL2 (SHV3-like 2)
- AT4G34630 (prostatic spermine-binding-like protein)
- GRX480 (Thioredoxin superfamily protein)
- SVB (plant/protein (Protein of unknown function, DUF538))
- AT3G29240 (PPR containing protein (DUF179))
